PARP9: pathway-derived functional interactions
Reactome functional interaction network. Organism: Homo sapiens.

- PARP9 is acted on by [expression control] STAT1, STAT2, STAT3.